Organism: Citrifermentans bemidjiense (strain ATCC BAA-1014 / DSM 16622 / JCM 12645 / Bem) (Geobacter bemidjiensis)

Sub-pathway: D-glyceraldehyde 3-phosphate and beta-D-fructose 6-phosphate from D-ribose 5-phosphate and D-xylulose 5-phosphate (non-oxidative stage)
Step 2 of 3: Transaldolase, gene tal (Gbem_0610), UniProt B5ED52, EC 2.2.1.2
  D-sedoheptulose 7-phosphate + D-glyceraldehyde 3-phosphate = D-erythrose 4-phosphate + beta-D-fructose 6-phosphate [RHEA:17053]
  Location: Cytoplasm
  Function: Transaldolase involved in the non-oxidative phase in the pentose phosphate pathway. Catalyzes the reversible conversion of sedoheptulose-7-phosphate and D-glyceraldehyde 3-phosphate into erythrose-4-phosphate and beta-D-fructose 6-phosphate. Transaldolase is important for the balance of metabolites in the pentose-phosphate pathway.
  Evidence for the pathway: by sequence model

Pathway: pentose phosphate pathway (carbohydrate degradation) in Citrifermentans bemidjiense (strain ATCC BAA-1014 / DSM 16622 / JCM 12645 / Bem) (Geobacter bemidjiensis).
